iCW773R: Folate Metabolism
Organism: Corynebacterium glutamicum ATCC 13032
6 reactions and 4 genes.
The model file names no subsystems; reactions are grouped by the subsystem or pathway that their identifiers have in BiGG, VMH, KEGG or MetaCyc, so a group may be only a fragment of its pathway.

reaction | equation | compartment | EC | gene rule | PMID
FOMETRi: Aminomethyltransferase | 5-Formyltetrahydrofolate + H+ => H2O + 5,10-Methenyltetrahydrofolate | cytosol | 2.1.2.10 | CGL_RS04425 [Cgl0881] | -
MTHFC: methenyltetrahydrofolate cyclohydrolase | H2O + 5,10-Methenyltetrahydrofolate <=> 10-Formyltetrahydrofolate + H+ | cytosol | 3.5.4.9 | CGL_RS03240 [Cgl0648] | -
FTHFD: formyltetrahydrofolate deformylase | 10-Formyltetrahydrofolate + H2O => Formate + H+ + 5,6,7,8-Tetrahydrofolate | cytosol | 3.5.1.10 | purU [Cgl0382] | -
GLYCL: Glycine Cleavage System | Glycine + NAD+ + 5,6,7,8-Tetrahydrofolate => CO2 + 5,10-Methylenetetrahydrofolate + NADH + Ammonium | cytosol | 2.1.2.10 | - | -
MTHFD: methylenetetrahydrofolate dehydrogenase (NADP) | 5,10-Methylenetetrahydrofolate + NADP+ <=> 5,10-Methenyltetrahydrofolate + NADPH | cytosol | 1.5.1.5 | CGL_RS03240 [Cgl0648] | -
MTHFR2: 5,10-methylenetetrahydrofolate reductase (NADH) | 2 H+ + 5,10-Methylenetetrahydrofolate + NADH => 5-Methyltetrahydrofolate + NAD+ | cytosol | 1.5.1.20 | metF [Cgl2171] | -